Pathway figure: Action of the enteropathogenic yersiniae Ysc T3SS effectors (Yops) on host cell signaling and survival
Paper: Pathogenesis of Y. enterocolitica and Y. pseudotuberculosis in Human Yersiniosis. Cristi L. Galindo, et al. J Pathog. 2011;2011:182051. PMC3335670, F3
Candidate Homo sapiens genes, from OCR of the figure and alias matching: SRC, TLR4, RHOA, RAC1, CDC42
Candidate Mus musculus genes, from OCR of the figure and alias matching: Src, Rhoa, Rac1, Cdc42

Caption: Mechanisms of action of the enteropathogenic yersiniae Ysc T3SS effectors (Yops) on host cell signaling and survival. As shown, membrane-bound Yersinia Yad and invasin proteins bind host cell β1-integrins, bringing the bacteria into close proximity to the host cell thereby facilitating insertion of the T3SS injectisome needle-like structure into the targeted host cell. Yops are then translocated across the host plasma membrane and into the cytoplasm, where they interact with the cytoskeleton and host cell signaling molecules. YopO/YpkA interacts directly with the cytoskeleton, as well as the small GTPase signaling molecules, RhoA, Rac1, and Cdc42. YopE inhibits the activities of RhoA, Rac1, and Cdc42. YopP/J promotes LPS-induced host cell apoptosis and directly induces capsase-1 cleavage. YopP/J also inhibits mitogen-activated protein kinases (MAPK) and IKK-mediated NF-κB activation, which prevents expression of proinflammatory and cell survival genes. YopM forms a complex with Rsk and Pkn in the host cell nucleus, which is believed to contribute to bacterial pathogenesis. The figure was produced using Pathway Builder 1.0, a cell signaling drawing tool provided through the Protein Lounge (http://www.ProteinLounge.com).
